PKC1
Saccharomyces cerevisiae, iPTMnet

Note: the organism is that of the substrates

Substrates (phosphorylation sites) (6):
- CKI1 (bifunctional choline kinase/ethanolamine kinase CKI1): S198 (PhosphoGRID); S236 (PhosphoGRID); S25 (PhosphoGRID); S37 (PhosphoGRID); S9 (PhosphoGRID); PMID 15919656
- OPI1 (transcriptional regulator OPI1): S26 (PhosphoGRID); PMID 11395523
- PFK2 (6-phosphofructokinase subunit beta): S652 (PhosphoGRID); PMID 11724581
- TOR1 (phosphatidylinositol kinase-related protein kinase TOR1): S1972 (PhosphoGRID); PMID 8186460
- TOR2 (phosphatidylinositol kinase-related protein kinase TOR2): S1975 (PhosphoGRID); PMID 8186460
- URA7 (CTP synthase URA7): S330 (PhosphoGRID); S354 (PhosphoGRID); S36 (PhosphoGRID); S454 (PhosphoGRID); PMID 12670958
